Type: protein
Organism: Homo sapiens

Targets:
1. [this protein] up-regulates GHSR by binding. PMID 12161511
2. [this protein] up-regulates MRGPRX2 by binding. PMID 16111673
3. [this protein] up-regulates SSTR4 by binding. PMID 11011067

Regulator: CORT
Identifier: O00230
Protein name: Cortistatin